EC 4.2.2.7: heparin lyase (BRENDA) (part 2 of 2)
Reaction: Eliminative cleavage of polysaccharides containing (1->4)-linked D-glucuronate or L-iduronate residues and (1->4)-alpha-linked 2-sulfoamino-2-deoxy-6-sulfo-D-glucose residues to give oligosaccharides with terminal 4-deoxy-alpha-D-gluc-4-enuronosyl groups at their non-reducing ends

Han, Y.H.; Garron, M.L.; Kim, H.Y.; Kim, W.S.; Zhang, Z.; Ryu, K.S.; Shaya, D.; Xiao, Z.; Cheong, C.; Kim, Y.S.; Linhardt, R.J.; Jeon, Y.H.; Cygler, M. Structural snapshots of heparin depolymerization by heparin lyase I (2009), J. Biol. Chem., 284, 34019-34027.
Organisms: Bacteroides thetaiotaomicron, Bacteroides thetaiotaomicron WAL2926
Substrates and products: heparin -> ? [Bacteroides thetaiotaomicron, Bacteroides thetaiotaomicron WAL2926]; heparin, 20-mer -> unsaturated heparin disaccharides [Bacteroides thetaiotaomicron, Bacteroides thetaiotaomicron WAL2926]; heparin, 6-mer -> unsaturated heparin disaccharides [Bacteroides thetaiotaomicron, Bacteroides thetaiotaomicron WAL2926]; heparin, 8-mer -> unsaturated heparin disaccharides [Bacteroides thetaiotaomicron, Bacteroides thetaiotaomicron WAL2926]
KM: 0.0046 mM for heparin, 20-mer (wild-type protein) [Bacteroides thetaiotaomicron]; 0.0182 mM for heparin, 8-mer (wild-type protein) [Bacteroides thetaiotaomicron]; 0.0541 mM for heparin, 6-mer (wild-type protein) [Bacteroides thetaiotaomicron]; 0.2395 mM for heparin, 20-mer (deletion mutant 191-213 protein) [Bacteroides thetaiotaomicron]; 5.015 mM for heparin, 6-mer (deletion mutant 191-213 protein) [Bacteroides thetaiotaomicron]
kcat: 4 s-1 for heparin, 20-mer (deletion mutant 191-213 protein) [Bacteroides thetaiotaomicron]; 14.5 s-1 for heparin, 6-mer (deletion mutant 191-213 protein) [Bacteroides thetaiotaomicron]; 29.1 s-1 for heparin, 20-mer (wild-type protein) [Bacteroides thetaiotaomicron]; 73.7 s-1 for heparin, 8-mer (wild-type protein) [Bacteroides thetaiotaomicron]; 78.4 s-1 for heparin, 6-mer (wild-type protein) [Bacteroides thetaiotaomicron]
kcat/KM: 3 mM-1 s-1 for heparin, 6-mer (deletion mutant 191-213 protein) [Bacteroides thetaiotaomicron]; 16.5 mM-1 s-1 for heparin, 20-mer (deletion mutant 191-213 protein) [Bacteroides thetaiotaomicron]; 1448 mM-1 s-1 for heparin, 6-mer (wild-type protein) [Bacteroides thetaiotaomicron]; 4054 mM-1 s-1 for heparin, 8-mer (wild-type protein) [Bacteroides thetaiotaomicron]; 6311 mM-1 s-1 for heparin, 20-mer (wild-type protein) [Bacteroides thetaiotaomicron]
Specific activity: 5.8 µmol/min/mg (heparin (20-mer), deletion mutant 191-213 protein) [Bacteroides thetaiotaomicron]; 21.1 µmol/min/mg (heparin (6-mer), deletion mutant 191-213 protein) [Bacteroides thetaiotaomicron]; 40.6 µmol/min/mg (heparin (20-mer), wild-type protein) [Bacteroides thetaiotaomicron]; 101.4 µmol/min/mg (heparin (8-mer), wild-type protein) [Bacteroides thetaiotaomicron]; 107.8 µmol/min/mg (heparin (6-mer), wild-type protein) [Bacteroides thetaiotaomicron]
Variants: DELTA 156-221 (no activity) [Bacteroides thetaiotaomicron]; DELTA 191-213 (about 5% of wild-type activity) [Bacteroides thetaiotaomicron]; H151A (no activity) [Bacteroides thetaiotaomicron]; K185A (about 100% of wild-type activity) [Bacteroides thetaiotaomicron]; K252A (about 40% of wild-type activity) [Bacteroides thetaiotaomicron]; K353A (no activity) [Bacteroides thetaiotaomicron]; Q149A (no activity) [Bacteroides thetaiotaomicron]; Q223A (about 40% of wild-type activity) [Bacteroides thetaiotaomicron]; Q22A (about 20% of wild-type activity) [Bacteroides thetaiotaomicron]; R156A (about 90% of wild-type activity) [Bacteroides thetaiotaomicron]; R83A (no activity) [Bacteroides thetaiotaomicron]; Y357A (no activity) [Bacteroides thetaiotaomicron]
Crystal structure: sitting drop method [Bacteroides thetaiotaomicron]
Cloning: His-tagged version expressed in Escherichia coli BL21(DE3) [Bacteroides thetaiotaomicron]
Purification: immobilized metal ion affinity chromatography, ion exchange chromatography, gel filtration [Bacteroides thetaiotaomicron]
Names used: heparin lyase I [Bacteroides thetaiotaomicron]; heparinase I [Bacteroides thetaiotaomicron]

Shaya, D.; Zhao, W.; Garron, M.L.; Xiao, Z.; Cui, Q.; Zhang, Z.; Sulea, T.; Linhardt, R.J.; Cygler, M. Catalytic mechanism of heparinase II investigated by site-directed mutagenesis and the crystal structure with its substrate (2010), J. Biol. Chem., 285, 20051-20061.
Organisms: Pedobacter heparinus
Substrates and products: acts on heparin and heparan sulfate
Variants: H202/H406A (His-tagged version expressed in Escherichia coli BL21(DE3)); H202A (no activity in a real time assay, His-tagged version expressed in Escherichia coli BL21(DE3)); H202A/Y257A (His-tagged version expressed in Escherichia coli BL21(DE3)); H406A (no activity in a real time assay, His-tagged version expressed in Escherichia coli BL21(DE3)); Y257A (no activity in a real time assay, His-tagged version expressed in Escherichia coli BL21(DE3)); Y257A/H406A (His-tagged version expressed in Escherichia coli BL21(DE3)); Y257F (no activity in a real time assay, His-tagged version expressed in Escherichia coli BL21(DE3))
Subunits: homodimer (2 * 85000, calculated: 84545)
Molecular weight: 85000 Da (2 * 85000, calculated: 84545)
pI: 8.9
Crystal structure: hanging drop vapor diffusion method
Cloning: expressed in Pedobacter heparinus
Purification: ion-exchange chromatography (SP-Sepharose), hydroxylapatite chromatography, mutant proteins by immobilized metal-chelate chromatography, His-tag is removed, further purification by ion-exchange chromatography
Names used: heparin lyase II; heparinase II; heparitinase II; HepII

Banga, J.; Tripathi, C.K.M. Purification and characterization of a novel heparin degrading enzyme from Aspergillus flavus (MTCC-8654) (2010), Appl. Biochem. Biotechnol., 160, 1004-1016.
Organisms: Aspergillus flavus, Aspergillus flavus MTCC-8654
Protein: phylogenetic tree [Aspergillus flavus, Aspergillus flavus MTCC-8654]
Natural substrates and products: affinity of the enzyme for different glycosaminoglycans varies, with high substrate specificity toward heparin and heparin-derived polysaccharide. Depolymerization of heparin results in heparin disaccharides as main products [Aspergillus flavus, Aspergillus flavus MTCC-8654]
Substrates and products: heparin -> heparin disaccharide + ? (substrate is heparin from porcine intestinal mucosa. Cysteine, histidine may be present at the active site) [Aspergillus flavus, Aspergillus flavus MTCC-8654]; heparin -> unsaturated heparin disaccharides (main product) [Aspergillus flavus, Aspergillus flavus MTCC-8654]; cysteine, histidine may be present at the active site [Aspergillus flavus, Aspergillus flavus MTCC-8654]
Metals and ions: Co2+ (activates) [Aspergillus flavus]; Mn2+ (activates) [Aspergillus flavus]; NaCl (best activating at 300 mM) [Aspergillus flavus]
Activators (+): 2-mercaptoethanol [Aspergillus flavus]; dithiothreitol [Aspergillus flavus]; EDTA [Aspergillus flavus]; free sulfohydryl groups of cysteine residues are necessary for catalytic activity of the enzyme [Aspergillus flavus]
Inhibitors (-): Ba2+ [Aspergillus flavus]; Cd2+ [Aspergillus flavus]; diethyl dicarbonate [Aspergillus flavus]; iodoacetic acid [Aspergillus flavus]; Pb2+ [Aspergillus flavus]; Zn2+ [Aspergillus flavus]
KM: 0.022 mM for heparin (pH 7.5, 30°C) [Aspergillus flavus]
Specific activity: 44.6 µmol/min/mg (purified enzyme, pH 7.5, 30°C) [Aspergillus flavus]; 44.6 µmol/min/mg (purified enzyme, pH 7.0, 30°C) [Aspergillus flavus]
Function: free sulfohydryl groups of cysteine residues are necessary for catalytic activity of the enzyme [Aspergillus flavus]
Expression: up-regulated (inducible heparinase) [Aspergillus flavus]
Localisation: intracellular [Aspergillus flavus]
Subunits: x * 24000, SDS-PAGE [Aspergillus flavus]; x * 24000, SDS-PAGE, x * 23380, mass spectrometry [Aspergillus flavus]
Molecular weight: 23380 Da (x * 24000, SDS-PAGE, x * 23380, mass spectrometry) [Aspergillus flavus]; 24000 Da (x * 24000, SDS-PAGE) [Aspergillus flavus]; 24000 Da (x * 24000, SDS-PAGE, x * 23380, mass spectrometry) [Aspergillus flavus]
pH optimum: 7 [Aspergillus flavus]
pH range: 6-8.5 (high activity range) [Aspergillus flavus]
Temperature optimum: 30 °C [Aspergillus flavus]
Temperature range: 15-60 °C (highly active within the temperature range of 25-35°C, but activity is lost rapidly above 35°C) [Aspergillus flavus]
Thermal stability: 28 °C (purified native enzyme, catalytic activity after about 72 h shows a loss of 40.4% in activity) [Aspergillus flavus]
Storage: -20°C, purified native enzyme, 72 h, below 12% loss of activity [Aspergillus flavus]; 4°C, purified native enzyme, 72 h, below 22% loss of activity [Aspergillus flavus]
Purification: native enzyme 40.5fold by anion and cation exchange chromatography, and gel filtration [Aspergillus flavus]; native enzyme 40.5fold by anion exchange and hydrophobic interaction chromatography, and gel filtration [Aspergillus flavus]
Names used: heparin degrading enzyme [Aspergillus flavus]; Heparinase [Aspergillus flavus]

Raman, K.; Kuberan, B. Differential effects of heparitinase I and heparitinase III on endothelial tube formation in vitro (2010), Biochem. Biophys. Res. Commun., 398, 191-193.
Organisms: Pedobacter heparinus
Function: physiological function (differential effects of heparitinase I, EC 4.2.2.8, and heparitinase III on endothelial tube formation. The enzymes inhibit tube formation and reduce tumor-derived neovascularization in vivo by reducing bFGF binding and subsequent signaling, HepIII has a stronger effect than Hep I. Heparitinases, isolated from Flavobacterium heparinum, cleave heparan sulfate chains at defined locations, Hep III cleaves near sulfated iduronic acid residues and at highly sulfated regions. Hep III therefore may disrupt the growth factor binding domains that are important for angiogenesis)
Source tissue: propagated in bovine lung microvascular endothelial cells
Names used: Hep III; heparin lyase; heparitinase III

Zhao, W.; Garron, M.L.; Yang, B.; Xiao, Z.; Esko, J.D.; Cygler, M.; Linhardt, R.J. Asparagine 405 of heparin lyase II prevents the cleavage of glycosidic linkages proximate to a 3-O-sulfoglucosamine residue (2011), FEBS Lett., 585, 2461-2466.
Organisms: Pedobacter heparinus
Natural substrates and products: HepII has a broad specificity
Substrates and products: substrates are HepI heparin-derived defined tetrasaccharides, overview
Function: physiological function (heparin and heparan sulfate contain a rare 3-O-sulfoglucosamine residue critical for anticoagulation and virus recognition, respectively. The glycosidic linkage proximate to this 3-O-sulfoglucosamine is resistant to cleavage by all heparin lyases)
Variants: N405A (site-directed mutagenesis, compared to the wild-type enzyme, the mutant shows broadened substrate specificity and cleaves the resistant linkage proximate to the 3-O-sulfoglucosamine residue); N405A/H406A (site-directed mutagenesis); N405G (site-directed mutagenesis, compared to the wild-type enzyme, the mutant shows broadened substrate specificity and cleaves the resistant linkage proximate to the 3-O-sulfoglucosamine residue); N405G/H406A (site-directed mutagenesis)
pH optimum: 7 (assay at)
Temperature optimum: 37 °C (assay at)
Names used: heparin lyase II; HepII

Xiao, Z.; Zhao, W.; Yang, B.; Zhang, Z.; Guan, H.; Linhardt, R.J. Heparinase 1 selectivity for the 3,6-di-O-sulfo-2-deoxy-2-sulfamido-alpha-D-glucopyranose (1,4) 2-O-sulfo-alpha-L-idopyranosyluronic acid (GlcNS3S6S-IdoA2S) linkages (2011), Glycobiology, 21, 13-22.
Organisms: Pedobacter heparinus
Natural substrates and products: heparinase 1 shows selectivity for 3,6-di-O-sulfo-2-deoxy-2-sulfamido-alpha-D-glucopyranose (1,4) 2-O-sulfo-alpha-L-idopyranosyluronic acid, GlcNS3S6S-IdoA2S, linkages, overview
Substrates and products: porcine intestinal mucosa heparin is partially depolymerized by recombinant heparinase 1 and then fractionated, leading to the isolation of 22 homogeneous oligosaccharides with sizes ranging from disaccharide to hexadecasaccharide. Product analysis by electrospray ionization-mass spectrometry and structure determination using one- and two-dimensional nuclear magnetic resonance spectroscopy at 600 MHz, detailed overview
Cloning: expression of heparinase I in Escherichia coli
Names used: heparin lyase 1; heparinase I; HepI

Wu, J.; Zhang, C.; Mei, X.; Li, Y.; Xing, X.H. Controllable production of low molecular weight heparins by combinations of heparinase I/II/III (2014), Carbohydr. Polym., 101, 484-492.
Organisms: Pedobacter heparinus
Substrates and products: heparin -> ?; isoforms heparinase I and heparinase II can depolymerize heparin more efficiently than isoform heparinase III, respectively, but heparinase III is the best able to protect the anticoagulant activities of low molecular weight heparins. Heparinase III and heparinase I/II combinations are able to efficiently depolymerize heparin to low molecular weight heparins with higher anticoagulant activity than the low molecular weight heparins produced by the respective heparinase I and heparinase II. HepIII and HepI is the best combination for maintaining high anti-IIa activity at the same molecular weight value
KM: 0.0468 mM for heparin (isoform HepII, pH 7.4, 30°C); 0.0854 mM for heparin (isoform HepI, pH 7.4, 30°C); 0.292 mM for heparin (isoform HepIII, pH 7.4, 30°C)

Cordula, C.R.; Lima, M.A.; Shinjo, S.K.; Gesteira, T.F.; Pol-Fachin, L.; Coulson-Thomas, V.J.; Verli, H.; Yates, E.A.; Rudd, T.R.; Pinhal, M.A.; Toma, L.; Dietrich, C.P.; Nader, H.B.; Tersariol, I.L. On the catalytic mechanism of polysaccharide lyases: evidence of His and Tyr involvement in heparin lysis by heparinase I and the role of Ca2+ (2014), Mol. Biosyst., 10, 54-64.
Organisms: Pedobacter heparinus, Pedobacter heparinus ATCC 13125
Substrates and products: heparin -> ? (presence of Ca+ is required. Heparin-Na+ is not a substrate for heparinase I in the absence of Ca2+ ions. The binding of Ca2+ to the heparin substrate prior to enzymatic action determines the products of digestion, independently of the presence of Ca2+ in the digestion buffer) [Pedobacter heparinus, Pedobacter heparinus ATCC 13125]; heparinase I specificity and efficiency depend on the cationic form of the substrate. Ca2+-heparin, in which a-L-iduronate-2-O-sulfate residues adopt 1C4 conformation preferentially, is a substrate, while Na+-heparin is an inhibitor. A model based on molecular dynamics and docking proposes that deprotonated residue His203 initiates beta-elimination by abstracting the C5 proton of the alpha-L-iduonate-2-O-sulfate residue in the substrate, and protonated Tyr357 provides the donor to the hexosamine leaving group [Pedobacter heparinus, Pedobacter heparinus ATCC 13125]
Metals and ions: Ca2+ (required. Ca2+ is sequestered from the medium to achieve effective catalysis, and there is only very weak residual catalysis when Ca2+ ions are excluded from the medium) [Pedobacter heparinus]
Inhibitors (-): EDTA (1 mM EDTA completely inactivates heparinase I in the presence of 2 mM Ca2+. Inhibition is reversible, the reintroduction of calcium ions into the system completely restores the enzymatic activity of heparinase I) [Pedobacter heparinus]; heparin with reduced carboxylate group (competitive inhibitor) [Pedobacter heparinus]; specific desulfation of the alpha-L-iduronic acid, 2-O-sulfate ring or the desulfation of the acid alpha-L-iduronic, 2-O-sulfate ring, followed by epimerization of its iduronic to galacturonic acid abolishes its degradation by heparinase I, as well as leading to the formation of competitive inhibitors [Pedobacter heparinus]; Na+-heparin [Pedobacter heparinus]
Ki: 0.00008 mM for heparin with reduced carboxylate group (pH not specified in the publication temperature not specified in the publication) [Pedobacter heparinus]
pH optimum: 6.7 [Pedobacter heparinus]
Names used: heparinase I [Pedobacter heparinus]

Huang, J.; Cao, L.; Guo, W.; Yuan, R.; Jia, Z.; Huang, K. Enhanced soluble expression of recombinant Flavobacterium heparinum heparinase I in Escherichia coli by fusing it with various soluble partners (2012), Protein Expr. Purif., 83, 169-176.
Organisms: Pedobacter heparinus
Cloning: expression as fusion protein, fused to the C-terminus of soluble partners
Application: synthesis (expression as fusion protein, fused to the C-terminus of soluble partners translation initiation factor 2 domain I, glutathione S-transferase, maltose-binding protein, small ubiquitin modifying protein and N-utilization substance A, and purification of hybrid proteins. Except for NusA, the fusion partners dramatically improve the soluble expression of recombinant HepA, with translation initiation factor 2 domain I-HepA and small ubiquitin modifying protein-HepA creating almost completely soluble HepA where 98% and 94% of expressed HepA fusions are soluble, respectively)
Names used: HepA

Balasubramaniam, K.; Sharma, K.; Rani, A.; Rajulapati, V.; Goyal, A. Deciphering the mode of action, structural and biochemical analysis of heparinase II/III (PsPL12a) a new member of family 12 polysaccharide lyase from Pseudopedobacter saltans (2018), Ann. Microbiol., 68, 409-418 .
Organisms: Pseudopedobacter saltans, Pseudopedobacter saltans DSM 12145
Protein: Pedsa_1818 (F0S8P2) [Pseudopedobacter saltans, Pseudopedobacter saltans DSM 12145]
Substrates and products: heparin -> unsaturated heparin disaccharide + unsaturated heparin tetrasaccharide + unsaturated heparin pentasaccharide + unsaturated heparin hexasaccharide [Pseudopedobacter saltans, Pseudopedobacter saltans DSM 12145]
Metals and ions: Ca2+ (20 mM, 1.35fold increase in activity) [Pseudopedobacter saltans]; Mg2+ (20 mM, 2fold increase in activity) [Pseudopedobacter saltans]; Mn2+ (10 mM, 1.8fold increase in activity) [Pseudopedobacter saltans]
Inhibitors (-): EDTA (5 mM, about 45% residual activity) [Pseudopedobacter saltans]; Ni2+ (2 mM, 50% residual activity) [Pseudopedobacter saltans]
KM: for heparin (kcat/Km value 19.3 ml/mg/s, pH 6.0, 50°C) [Pseudopedobacter saltans]
kcat: 8.9 s-1 for heparin (pH 6.0, 50°C) [Pseudopedobacter saltans]
kcat/KM: for heparin (Km value 4.6 mg/ml, pH 6.0, 50°C) [Pseudopedobacter saltans]
Subunits: x * 76530, calculated from sequence, x * 76000, SDS-PAGE [Pseudopedobacter saltans]
pH optimum: 6 [Pseudopedobacter saltans]
pH range: 9 (complete loss of activity) [Pseudopedobacter saltans]
Temperature optimum: 50 °C [Pseudopedobacter saltans]
Temperature range: 40 °C (90% of maximum activity) [Pseudopedobacter saltans]; 65 °C (complete loss of activity) [Pseudopedobacter saltans]
pH stability: 6-9 (stable for 1 h) [Pseudopedobacter saltans]
Thermal stability: 30-40 °C [Pseudopedobacter saltans]; 45 °C (1 h, 20% residual activity) [Pseudopedobacter saltans]; 55 °C (melting temperature) [Pseudopedobacter saltans]; 60 °C (melting temperature, presence of 10 mM Mg2+) [Pseudopedobacter saltans]
Cloning: expression in Escherichia coli [Pseudopedobacter saltans]
Names used: Pedsa_1818 (locus name) [Pseudopedobacter saltans]; PL12a [Pseudopedobacter saltans]

Yu, P.; Jia, T.; Chen, Y.; Wu, Y.; Zhang, Y. Improving the activity of heparinase I by the directed evolution, its enzymatic properties and optimal conditions for heparin degrading by recombinant cells (2016), Biochem. Eng. J., 114, 237-243 .
Organisms: Pedobacter heparinus
Protein: B3U3D9
Substrates and products: heparin -> ?
Metals and ions: Ca2+ (1 mM, 57% increase in activity for mutant I133T/P316T)
Inhibitors (-): Cu2+ (1 mM, about 30% inhibition); Mg2+ (1 mM, about 30% inhibition); Mn2+ (1 mM, about 30% inhibition); Ni2+ (1 mM, about 30% inhibition); Zn2+ (1 mM, about 30% inhibition)
KM: 0.1 mM for heparin (mutant I133T/P316T, pH 7.5, 40°C); 0.56 mM for heparin (wild-type, pH 7.5, 40°C)
kcat: 21 s-1 for heparin (wild-type, pH 7.5, 40°C); 27 s-1 for heparin (mutant I133T/P316T, pH 7.5, 40°C)
kcat/KM: 0.038 mM-1 s-1 for heparin (wild-type, pH 7.5, 40°C); 0.27 mM-1 s-1 for heparin (mutant I133T/P316T, pH 7.5, 40°C)
Variants: I133T/P316T (mutant displays about 7fold increase in catalytic efficiency)
pH optimum: 7.5
pH range: 4-6.5 (almost no activity for wild-type)
Cloning: expression in Escherichia coli
Names used: heparinase I

Yang, M.; Chen, J.; Zhou, H.; Li, W.; Wang, Y.; Li, J.; Zhang, C.; Zhou, C.; Yu, C. Polycation-induced benzoperylene probe excimer formation and the ratiometric detection of heparin and heparinase (2016), Biosens. Bioelectron., 75, 404-410 .
Organisms: Pedobacter heparinus
Source tissue: commercial preparation
Application: analysis (detection of heparin and heparinase using a ratiometric fluorescence method based on benzoperylene derivative, 6-(benzo [ghi]perylene-1,2-dicarboxylic imide-yl)hexanoic acid excimer in an aequeous buffer solution. The assay is simple, rapid, inexpensive, sensitive and selective and can be used for assay of heparin and heparinase in complex sample mixtures)

Yang, B.; Zhang, C.; Wang, C.; Zhou, H.; Li, Z.; Song, Y.; Zhang, T.; Luo, X. Soluble expression and purification of heparinase I in Escherichia coli using a hexahistidine-tagged small ubiquitin-like modifier as a fusion partner (2017), Biotechnol. Biotechnol. Equip., 31, 1040-1045 .
Organisms: Pedobacter heparinus
Application: synthesis (expression in Escherichia coli using a hexahistidine-tagged small ubiquitin-like modifier. The fusion protein exhibits high enzyme activity without requirements of in vitro refolding and SUMO-tag releasing process, and the optimum enzyme activity is obtained at 30°C, pH 7.0 and 10 mmol/l Ca2+ in the reaction buffer)

Dzvova, N.; Colmer-Hamood, J.A.; Griswold, J.A.; Hamood, A.N. Isolation and characterization of HepP a virulence-related Pseudomonas aeruginosa heparinase (2017), BMC Microbiol., 17, 233 .
Organisms: Pseudomonas aeruginosa, Pseudomonas aeruginosa UCBPP-PA14
Protein: A0A0H2ZDM9 [Pseudomonas aeruginosa, Pseudomonas aeruginosa UCBPP-PA14]
Function: physiological function (mutation of hepP results in delay of pellicle formation at the air-liquid interface under static growth conditions. Biofilm formation by the mutant is also significantly reduced. In the Caenorhabditis elegans model of slow killing, mutation of hepP results in a significantly lower rate of killing than that of the parent wild-type strain) [Pseudomonas aeruginosa]
Cloning: expression in Escherichia coli [Pseudomonas aeruginosa]
Purification: recombinant protein [Pseudomonas aeruginosa]
Names used: HepP [Pseudomonas aeruginosa]; PA14_23430 (locus name) [Pseudomonas aeruginosa]

Bohlmann, L.; Chang, C.W.; Beacham, I.; von Itzstein, M. Exploring bacterial heparinase II activities with defined substrates (2015), ChemBioChem, 16, 1205-1211 .
Organisms: Bacteroides eggerthii, Bacteroides eggerthii 1_2_48FAA, Pedobacter heparinus
Protein: E5X103 [Bacteroides eggerthii, Bacteroides eggerthii 1_2_48FAA]
Substrates and products: fondaparinux -> ? (pentasaccharide, cleavage occurs by an eliminative mechanism and leads to the formation of a trisaccharide unit and a double-bond-containing disaccharide unit) [Pedobacter heparinus, Bacteroides eggerthii, Bacteroides eggerthii 1_2_48FAA]; enzyme is able to cleave variants of fondaparinux which lack the glucosaminsulfate at the reducing end or have an addtional glucuronic acid or iduronic acid at the reducing end [Pedobacter heparinus]; enzyme is not able to cleave a variant of fondaparinux which lacks the glucosaminsulfate at the reducing end. Cleavage occurs with low activity in fondaparinux variants having an addtional glucuronic acid or iduronic acid at the reducing end [Bacteroides eggerthii, Bacteroides eggerthii 1_2_48FAA]
Names used: heparinase II [Pedobacter heparinus, Bacteroides eggerthii]; HMPREF1016_02668 (locus name) [Bacteroides eggerthii]

Sefrioui, D.; Beaussire, L.; Clatot, F.; Delacour, J.; Perdrix, A.; Frebourg, T.; Michel, P.; Di Fiore, F.; Sarafan-Vasseur, N. Heparinase enables reliable quantification of circulating tumor DNA from heparinized plasma samples by droplet digital PCR (2017), Clin. Chim. Acta, 472, 75-79 .
Organisms: Bacteroides eggerthii
Source tissue: commercial preparation
Application: analysis (in heparinized blood plasma samples of cancer patients, heparinase addition removes the heparin inhibition. Treatment significantly improves PCR efficacy, enabling quantification of circulating tumor DNA)

Dzvova, N.; Colmer-Hamood, J.A.; Griswold, J.A.; Hamood, A.N. Heparinase is essential for Pseudomonas aeruginosa virulence during thermal injury and infection (2018), Infect. Immun., 86, e00755 .
Organisms: Pseudomonas aeruginosa, Pseudomonas aeruginosa UCBPP-PA14
Protein: A0A0H2ZDM9 [Pseudomonas aeruginosa, Pseudomonas aeruginosa UCBPP-PA14]
Function: physiological function HepP plays a crucial role in the pathogenesis of Pseudomonas aeruginosa PA14 during burn wound infection Pseudomonas aeruginosa [Pseudomonas aeruginosa]
Application: medicine in a murine model of thermal injury, mutation of HepP reduces the rate of mortality from 100% for mice infected with wild-type to 7% for mice infected with the mutant strain. Upon intraperitoneal inoculation of the thermally injured mice, the rate of mortality for mice infected the mutant was 0%, whereas it was 66% for mice infected with wild-type. Only wild-type PA14 is recovered from the livers and spleens of infected mice [Pseudomonas aeruginosa]

Xu, S.; Qiu, M.; Zhang, X.; Chen, J. Expression and characterization of an enhanced recombinant heparinase I with chitin binding domain (2017), Int. J. Biol. Macromol., 105, 1250-1258 .
Organisms: Pedobacter heparinus
Protein: B3U3D9
Cloning: expression in Escherichia coli
Application: synthesis expression of HepI with the chitin binding domain of Bacillus circulans chitinase A1 as a chitin-affinity tag, and the small ubiquitin-like modifier (SUMO) linker as a solvation enhancer in different fusion sequence. The constructs chitin binding domain-HepI, chitin binding domain-SUMO-HepI, SUMO-chitin binding domain-HepI and chitin binding domain-HepI-SUMO show specific enzyme activities of 1.88, 3.69, 3.44, and 2.73 IU/mg total proteins, respectively, with unfractionated heparin as substrate. Chitin binding domain-SUMO-HepI exhibits the maximum half-life (48 min) at 30°C and best thermostability under 15-50°C. All the fusion enzymes show broad pH-stability in the range of 5.4-9.0
Names used: HepI